DNA repair protein RAD50
KEGG ortholog K10866
Symbol: RAD50
EC: 3.6.-.-

Pathways:
  Homologous recombination (map03440)
  Non-homologous end-joining (map03450)
  Cellular senescence (map04218)

Diseases:
  Nijmegen breakage syndrome (H01344)

Functional classification:
  KEGG Orthology (KO) > Brite Hierarchies > Protein families: genetic information processing > DNA replication proteins
  KEGG Orthology (KO) > Brite Hierarchies > Protein families: genetic information processing > DNA repair and recombination proteins
  DNA replication proteins > Eukaryotic type > DNA Replication Termination Factors > MRN complex
  DNA repair and recombination proteins > Eukaryotic type > DSBR (double strand breaks repair) > HR (homologous recombination) > MRN(MRX) complex
  DNA repair and recombination proteins > Eukaryotic type > DSBR (double strand breaks repair) > HR (homologous recombination) > BRCA1-C complex
  DNA repair and recombination proteins > Eukaryotic type > DSBR (double strand breaks repair) > NHEJ (non-homologous end-joining) > MRX complex

Genes in model organisms:
  Homo sapiens (human): RAD50
  Mus musculus (house mouse): Rad50
  Drosophila melanogaster (fruit fly): rad50
  Caenorhabditis elegans (nematode): rad-50
  Saccharomyces cerevisiae (budding yeast): RAD50
  Arabidopsis thaliana (thale cress): RAD50
  Rattus norvegicus (rat): Rad50
  Danio rerio (zebrafish): rad50
  Schizosaccharomyces pombe (fission yeast): rad50
  Oryza sativa japonica (Japanese rice): 4329409

References:
  Lee JH and Paull TT. Direct activation of the ATM protein kinase by the Mre11/Rad50/Nbs1 complex. Science 304:93-6 (2004) doi:10.1126/science.1091496
  Kim KK et al. Molecular cloning and characterization of splice variants of human RAD50 gene. Gene 235:59-67 (1999) doi:10.1016/S0378-1119(99)00215-2
